MZF1: innate immunity interactions
Curated in InnateDB. Organism: Homo sapiens.

- MZF1 directly interacts with FHL3 (direct interaction). anti bait coimmunoprecipitation, PMID 15453830
- MZF1 physically associates with FHL3 (physical association). two hybrid, PMID 15453830